Reaction: O2 (MNXM735438) + N-(5Z,8Z,11Z,14Z-eicosatetraenoyl)-ethanolamine (MNXM737355) = (12S)-hydroperoxyandamide (MNXM819436)
Mass and charge balanced.
Compounds:
- O2 (MNXM735438; chebi:15379), O2, charge 0, SMILES O=O
- N-(5Z,8Z,11Z,14Z-eicosatetraenoyl)-ethanolamine (MNXM737355; chebi:2700), C22H37NO2, charge 0, SMILES CCCCC/C=C\C/C=C\C/C=C\C/C=C\CCCC(=O)NCCO
- (12S)-hydroperoxyandamide (MNXM819436; metacycM:CPD-22252), C22H37NO4, charge 0, SMILES CCCCC/C=C\C[C@@H](/C=C/C=C\C/C=C\CCCC(=O)NCCO)OO

The same reaction in each source database:
- MetaCyc: anandamide + dioxygen => (12S)-hydroperoxyandamide

Names: arachidonate 12-lipoxygenase
EC numbers: 1.13.11.31 (arachidonate 12-lipoxygenase)
Source identifiers: MetaCyc RXN-20572
MetaNetX MNXR164919
